# Lidocaine (Local Anaesthetic) Action Pathway (SMP0000398, PW000404)

Organism: Homo sapiens
Category: Metabolite Pathway / Drug Action

## Summary
Lidocaine exerts its local anaesthetic effect by blocking voltage-gated sodium channels in peripheral neurons. Lidocaine diffuses across the neuronal plasma membrane in its uncharged base form. Once inside the cytoplasm, it is protonated and this protonated form enters and blocks the pore of the voltage-gated sodium channel from the cytoplasmic side. For this to happen, the sodium channel must first become active so that so that gating mechanism is in the open state. Therefore lidocaine preferentially inhibits neurons that are actively firing.

## Proteins
Glutamate [NMDA] receptor subunit 3A (GRIN3A, Q8TCU5); Sodium channel subunit beta-1 (SCN1B, Q07699); Sodium channel protein type 10 subunit alpha (SCN10A, Q9Y5Y9); Sodium-dependent noradrenaline transporter (SLC6A2, P23975); Sodium-dependent serotonin transporter (SLC6A4, P31645); Voltage-dependent calcium channel subunit alpha-2/delta-2 (CACNA2D2, Q9NY47); Sodium-dependent dopamine transporter (SLC6A3, Q01959); Voltage-dependent P/Q-type calcium channel subunit alpha-1A (CACNA1A, O00555); Glutamate [NMDA] receptor subunit zeta-1 (GRIN1, Q05586); 5-hydroxytryptamine receptor 1A (HTR1A, P08908); Voltage-dependent L-type calcium channel subunit beta-1 (CACNB1, Q02641); Kv channel-interacting protein 2 (KCNIP2, Q9NS61); Glutamate [NMDA] receptor subunit epsilon-1 (GRIN2A, Q12879); Potassium voltage-gated channel subfamily D member 2 (KCND2, Q9NZV8); Sodium/potassium-transporting ATPase subunit alpha-2 (ATP1A2, P50993); Sodium/potassium-transporting ATPase subunit alpha-3 (ATP1A3, P13637); Cytochrome P450 1A2 (CYP1A2, P05177); Alpha-1A adrenergic receptor (ADRA1A, P35348); Cytochrome P450 3A4 (CYP3A4, P08684); ATPase, (Na+)/K+ transporting, beta 4 polypeptide (B7ZKV8); Beta-endorphin (POMC, P01203); Sodium/potassium-transporting ATPase subunit gamma (FXYD2, P54710); Sodium/potassium-transporting ATPase subunit beta-3 (ATP1B3, P54709); Neuroendocrine convertase 2 (PCSK2, P16519); Neuronal acetylcholine receptor subunit alpha-4 (CHRNA4, P43681); Pro-opiomelanocortin (POMC, P01189); D(1A) dopamine receptor (DRD1, P21728); Neuronal acetylcholine receptor subunit beta-2 (CHRNB2, P17787); Sodium/potassium-transporting ATPase subunit beta-1 (ATP1B1, P05026); Sodium/potassium-transporting ATPase subunit beta-2 (ATP1B2, P14415); Sodium/potassium-transporting ATPase subunit alpha-4 (ATP1A4, Q13733); Sodium/potassium-transporting ATPase subunit alpha-1 (ATP1A1, P05023); Mu-type opioid receptor (OPRM1, P35372)

## Metabolites
2,6-Dimethylaniline; 2-Amino-3-methylbenzoate; 3-Hydroxylidocaine; 3-Hydroxymonoethylglycinexylidide; 4-Hydroxy-2,6-dimethylaniline; Adenosine diphosphate; Adenosine triphosphate; Calcium; Dopamine; Formaldehyde; Glycinexylidide; Hydrogen Ion; Lidocaine; Monoethylglycinexylidide; NAD; NADH; NADP; NADPH; Norepinephrine; Oxygen; Phosphate; Potassium; Serotonin; Sodium; Water

## Reactions and transport
1. Transport: Lidocaine [Endoplasmic Reticulum Membrane] => Lidocaine [Extracellular Space]
2. Oxygen + Lidocaine + NADPH + Hydrogen Ion => Water + 3-Hydroxylidocaine + NADP; catalysed by Cytochrome P450 3A4 (CYP3A4), Cytochrome P450 1A2 (CYP1A2); EC 1.14.14.1; in Endoplasmic Reticulum Membrane
3. 3-Hydroxylidocaine => 3-Hydroxymonoethylglycinexylidide
4. NADH + Oxygen + Lidocaine => Water + Monoethylglycinexylidide + Formaldehyde + NAD; catalysed by Cytochrome P450 1A2 (CYP1A2), Cytochrome P450 3A4 (CYP3A4); EC 1.14.14.1; in Endoplasmic Reticulum Membrane
5. Monoethylglycinexylidide => Glycinexylidide
6. Glycinexylidide => 2,6-Dimethylaniline
7. 2,6-Dimethylaniline => 2-Amino-3-methylbenzoate
8. 2,6-Dimethylaniline => 4-Hydroxy-2,6-dimethylaniline
9. Monoethylglycinexylidide => 3-Hydroxymonoethylglycinexylidide
10. Monoethylglycinexylidide => 2,6-Dimethylaniline
11. Lidocaine => 2,6-Dimethylaniline
12. Transport: Potassium [Cytoplasm] => Potassium [Extracellular Space]; transporter: Nicotinic Acetylcholine Receptor (CHRNB2, CHRNA4), Voltage Gated Potassium Channel (KCND2, KCNIP2)
13. Transport: Sodium [Extracellular Space] => Sodium [Cytoplasm]; transporter: Sodium channel (SCN10A, SCN1B), Nicotinic Acetylcholine Receptor (CHRNB2, CHRNA4)
14. Transport: Calcium [Extracellular Space] => Calcium [Cytoplasm]; transporter: L type Calcium channel (CACNA2D2, CACNB1, CACNA1A), Nicotinic Acetylcholine Receptor (CHRNB2, CHRNA4), Glutamate receptor ionotropic (GRIN3A, GRIN2A, GRIN1)
15. Transport: Norepinephrine => Norepinephrine [Extracellular Space]
16. Transport: Sodium [Extracellular Space] + Norepinephrine [Extracellular Space] => Norepinephrine + Sodium; transporter: Sodium-dependent noradrenaline transporter (SLC6A2)
17. Transport: Serotonin => Serotonin [Extracellular Space]
18. Transport: Sodium [Extracellular Space] + Serotonin [Extracellular Space] => Serotonin + Sodium; transporter: Sodium-dependent serotonin transporter (SLC6A4)
19. Transport: Sodium [Extracellular Space] + Dopamine [Extracellular Space] => Dopamine + Sodium; transporter: Sodium-dependent dopamine transporter (SLC6A3)
20. Transport: Dopamine => Dopamine [Extracellular Space]
21. Adenosine triphosphate [Neuron, Cytoplasm] + Water [Neuron, Cytoplasm] + 3 Sodium [Neuron, Cytoplasm] + 2 Potassium [Neuron, Extracellular Space] => Adenosine diphosphate [Neuron, Cytoplasm] + Phosphate [Neuron, Cytoplasm] + 3 Sodium [Neuron, Extracellular Space] + 2 Potassium [Neuron, Cytoplasm]; catalysed by Sodium/potassium ATPase (ATP1A3, ATP1A2, FXYD2, ATP1B3, ATP1A4, ATP1B2, ATP1B1, ATP1A1) in Cell Membrane; EC 3.6.3.9
22. Pro-opiomelanocortin (POMC) => Beta-endorphin (POMC); catalysed by Neuroendocrine convertase 2 (PCSK2); EC 3.4.21.94
23. Transport: Beta-endorphin (POMC) => Beta-endorphin (POMC) [Extracellular Space]

## Regulation
Activation (+): Norepinephrine activation of Alpha-1A adrenergic receptor; Alpha-1A adrenergic receptor (ADRA1A) [Cell Membrane]; Norepinephrine [Extracellular Space]
Activation (+): Dopamine activation of dopamine receptor; Dopamine [Extracellular Space]; D(1A) dopamine receptor (DRD1) [Cell Membrane]
Activation (+): Beta-Endorphin activation of Mu-Type Receptor; Beta-endorphin (POMC) [Extracellular Space]; Mu-type opioid receptor (OPRM1) [Cell Membrane]
Activation (+): Serotonin activate of 5-hydroxytryptamine receptor 1A; 5-hydroxytryptamine receptor 1A (HTR1A) [Cell Membrane]; Serotonin [Extracellular Space]
Inhibition (-): Sodium channel (SCN1B, SCN10A) [Cell Membrane]; Lidocaine; Lidocaine inhibition of sodium channel

## Linked pathways
Beta-Endorphin activation of Mu-Type Receptor; Serotonin activate of 5-hydroxytryptamine receptor 1A; Norepinephrine activation of Alpha-1A adrenergic receptor; Dopamine activation of dopamine receptor; Lidocaine inhibition of sodium channel

## References
PMID 19465198, PMID 8646465, PMID 2575218, PMID 3755823, PMID 3462722, PMID 11181494, PMID 3460094, PMID 3267210, PMID 9839820, PMID 16641997, PMID 21248752, PMID 7851891, PMID 19710327, PMID 29992740, PMID 11176968, PMID 10049321, PMID 8898206, PMID 1385409